9H-xanthine (Homo sapiens): relations recorded in Recon X
Pathway Commons derived these pairs by rule from the database's reactions. Any PMIDs belong to those reactions, and may not test the pair.

9H-xanthine is produced from 7,9-dihydro-1H-purine-2,6,8(3H)-trione [PMID 1643670, 8343533, 11246119, 12632927, 16087479, 16756494 and 1 more]; guanine [PMID 10075721, 19470646]; hydrogen peroxide [PMID 1643670, 8343533, 16087479, 16756494, 18600557]; hypoxanthine [PMID 1643670, 2713424, 3010873, 8248161, 8343533, 8670112 and 5 more]; xanthosine [PMID 6087295, 9305963].
9H-xanthine is used to produce 7,9-dihydro-1H-purine-2,6,8(3H)-trione [PMID 1643670, 8343533, 8670112, 11246119, 12632927, 12637268 and 5 more]; hydrogen peroxide [PMID 1643670, 8343533, 8670112, 12637268, 16087479, 16756494 and 3 more]; hypoxanthine [PMID 1643670, 2713424, 3010873, 8248161, 8343533, 11993848]; xanthosine [PMID 6087295, 9305963].
9H-xanthine reacts with alpha-D-ribose 1-phosphate(2-) [PMID 6087295, 9305963]; hydrogen peroxide [PMID 1643670, 3010873, 8343533, 11993848].